Trf (MGI:MGI:98821)
Organism: Mus musculus
Type: Gene Ontology causal activity model

Annotated activities:
- Trf acts causally upstream of or within iron ion transport [PMID 11230685]
- Trf acts causally upstream of or within response to bacterium [PMID 23012479]
- Trf has protein binding; input Rabl2; occurs in testis [PMID 23055941]
Other statements:
- Trf (located in clathrin-coated pit (part of pigmented retinal epithelium; part of pigmented ciliary epithelial cell)) [PMID 20427320]
- Trf (located in dense body) [PMID 21266579]
- Trf (located in early endosome) [PMID 23416069]
- Trf (located in endocytic vesicle) [PMID 15292400]
- Trf (located in endosome) [PMID 18477453]
- Trf (located in recycling endosome (part of reticulocyte)) [PMID 11739192]
- Trf (located in recycling endosome) [PMID 19061864]
- Trf (part of vesicle coat) [PMID 22792322]